# Lachnophyllum ester
KEGG compound C08453
Also called: (E)-2-Decene-4,6-diynoic acid methyl ester

## Properties
- Formula: C11H12O2
- Exact mass: 176.0837
- Mol weight: 176.21

## Classification
- Lipids > FA  Fatty acyls > FA07 Fatty esters > FA0710 Short fatty esters

## Cross-references
- CAS: 3788-06-5
- PubChem: 10646
- LIPIDMAPS: LMFA07010713
- KNApSAcK: C00001287
- NIKKAJI: J788.365J
